(S)(+)-Allantoin (cpd19020) in ModelSEED biochemistry

formula C4H6N4O3, charge 0, mass 158.0; SMILES NC(=O)N[C@H]1NC(=O)NC1=O; InChIKey POJWUDADGALRAB-SFOWXEAESA-N

Synonyms: (S)-(+)-allantoin; (S)-Allantoin; (S)-allantoin; S-allantoin; N-[(4S)-2,5-dioxoimidazolidin-4-yl]urea

KEGG C02350; MetaCyc S-ALLANTOIN; ChEBI 15678; BiGG alltn

Formed in:
- H+ + 5-Hydroxy-2-oxo-4-ureido-2,5-dihydro-1H-imidazole-5-carboxylate => CO2 + (S)(+)-Allantoin (rxn24134, EC 4.1.1.97)
- 2 H2O + O2 + Urate => CO2 + H2O2 + (S)(+)-Allantoin (rxn26352)
- (S)(+)-Allantoin [outside] <=> (S)(+)-Allantoin [inside] (rxn29179)
- H2O + 5-Hydroxyisourate => CO2 + (S)(+)-Allantoin (rxn39598)
- H+ [inside] + (S)(+)-Allantoin [inside] <=> H+ [outside] + (S)(+)-Allantoin [outside] (rxn49839)
Consumed in:
- H2O + (S)(+)-Allantoin <=> H+ + Allantoate (rxn15334, EC 3.5.2.5)
- (S)(+)-Allantoin + G6274-MONOMER <=> MONOMER0-2221 (rxn28659)
- (S)(+)-Allantoin <=> (R)-Allantoin (rxn39434, EC 5.1.99.3)